EC 3.1.2.14: oleoyl-[acyl-carrier-protein] hydrolase (BRENDA) (part 1 of 4)
BRENDA pathways: arachidonate biosynthesis; palmitate biosynthesis
KEGG pathways: Biosynthesis of secondary metabolites; Fatty acid biosynthesis
MetaCyc pathways: acyl-[acyl-carrier protein] thioesterase pathway; anteiso-branched-chain fatty acid biosynthesis; bacterial bioluminescence; cis-vaccenate biosynthesis; even iso-branched-chain fatty acid biosynthesis; mycobacterial sulfolipid biosynthesis; odd iso-branched-chain fatty acid biosynthesis; oleate biosynthesis I (plants); palmitate biosynthesis I (type I fatty acid synthase); palmitate biosynthesis II (type II fatty acid synthase); palmitate biosynthesis III; palmitoleate biosynthesis I (from (5Z)-dodec-5-enoate); palmitoleate biosynthesis II (plants and bacteria); petroselinate biosynthesis; sporopollenin precursors biosynthesis; stearate biosynthesis II (bacteria and plants); stearate biosynthesis IV; tetradecanoate biosynthesis (mitochondria)

Pollard, M.R.; Anderson, L.; Fan, C.; Hawkins, D.J.; Davies, H.M. A specific acyl-ACP thioesterase implicated in medium-chain fatty acid production in immature cotyledons of Umbellularia californica (1991), Arch. Biochem. Biophys., 284, 306-312.
Organisms: Umbellularia californica
Substrates and products: decanoyl-[acyl-carrier protein] + H2O -> decanoic acid + acyl-carrier protein; lauroyl-[acyl-carrier protein] + H2O -> lauric acid + acyl-carrier protein; myristoyl-[acyl-carrier protein] + H2O -> myristic acid + acyl-carrier protein; palmitoyl-[acyl-carrier protein] + H2O -> palmitic acid + acyl-carrier protein; stearoyl-[acyl-carrier protein] + H2O -> [acyl-carrier protein] + stearate; undecanoyl-[acyl-carrier protein] + H2O -> undecanoic acid + acyl-carrier protein
KM: 0.0023 mM for decanoyl-[acyl-carrier protein]; 0.0036 mM for palmitoyl-[acyl-carrier protein]; 0.0067 mM for myristoyl-[acyl-carrier protein]; 0.0067 mM for undecanoyl-[acyl-carrier protein]; 0.01 mM for stearoyl-[acyl-carrier protein]; 0.0166 mM for lauroyl-[acyl-carrier protein]
Source tissue: cotyledon

Davies, H.M.; Anderson, L.; Fan, C.; Hawkins, D.J. Developmental induction, purification, and further characterization of 12:0-ACP thioesterase from immature cotyledons of Umbellularia californica (1991), Arch. Biochem. Biophys., 290, 37-45.
Organisms: Umbellularia californica
Substrates and products: lauroyl-[acyl-carrier protein] + H2O -> lauric acid + acyl-carrier protein
Source tissue: cotyledon

L๖hden, I.; Frentzen, M. Role of plastidial acyl-acyl-carrier protein: glycerol 3-phosphate acyltransferase and acyl-acyl carrier protein hydrolase in channelling the acyl flux through the procaryotic and eukaryotic pathway (1988), Planta, 176, 506-512.
Organisms: Pisum sativum, Sinapis alba, Spinacia oleracea, Zea mays
Natural substrates and products: acyl-[acyl-carrier protein] + H2O -> ? (role in controlling the acyl flux through the eucaryotic and procaryotic pathway in plants) [Spinacia oleracea, Pisum sativum, Zea mays, Sinapis alba]
Substrates and products: oleoyl-[acyl-carrier protein] + H2O -> oleic acid + acyl-carrier protein [Spinacia oleracea, Pisum sativum, Zea mays, Sinapis alba]
Localisation: chloroplast (stroma) [Spinacia oleracea, Pisum sativum, Zea mays, Sinapis alba]
Source tissue: leaf [Spinacia oleracea, Pisum sativum, Zea mays, Sinapis alba]

Guerra, D.J.M.; Ohlrogge, J.B.; Frentzen, M. Activity of acyl carrier protein isoforms in reactions of plant fatty acid metabolism (1986), Plant Physiol., 82, 448-453.
Organisms: Pisum sativum, Spinacia oleracea
Natural substrates and products: oleoyl-[acyl-carrier protein] + H2O -> ? (endpoint of de novo fatty acid synthesis in plastids) [Spinacia oleracea]
Substrates and products: oleoyl-[acyl-carrier protein] + H2O -> oleic acid + acyl-carrier protein [Spinacia oleracea, Pisum sativum]
KM: 0.0048 mM for oleoyl-[acyl-carrier protein] [Spinacia oleracea]
Source tissue: achene (developing fruit) [Spinacia oleracea]; leaf [Spinacia oleracea, Pisum sativum]

Ohlrogge, J.B.; Shine, W.E.; Stumpf, P.K. Fat metabolism in higher plants. Characterization of plant acyl-ACP and acyl-CoA hydrolases (1978), Arch. Biochem. Biophys., 189, 382-391.
Organisms: Persea americana
Protein: var. Fuerte, avocado
Substrates and products: the reaction rate increases with increasing chain length of acyl from C-12 to C-18; oleoyl-[acyl-carrier protein] + H2O -> oleic acid + acyl-carrier protein
Inhibitors (-): 5,5'-dithiobis(2-nitrobenzoate); no inhibition by phenylmethylsulfonylfluoride; N-ethylmaleimide
Specific activity: 150 µmol/min/mg
Source tissue: mesocarp
Molecular weight: 70000-80000 Da (gel filtration)
pH optimum: 9.5
Thermal stability: 50 °C (20 min stable)
Purification: var. Fuerte

Shine, W.E.; Mancha, M.; Stumpf, P.K. Fat metabolism in higher plants. The function of acyl thioesterases in the metabolism of acyl-coenzymes A and acyl-acyl carrier proteins (1976), Arch. Biochem. Biophys., 172, 10-116.
Organisms: Persea americana
Protein: var. Fuerte, avocado
Substrates and products: oleoyl-[acyl-carrier protein] + H2O -> oleic acid + acyl-carrier protein (most reactive substrate); palmitoyl-[acyl-carrier protein] + H2O -> palmitic acid + acyl-carrier protein; stearoyl-[acyl-carrier protein] + H2O -> stearic acid + acyl-carrier protein
Source tissue: mesocarp

Liu, D.; Post-Beittenmiller, D. Discovery of an epidermal stearoyl-acyl carrier protein thioesterase. Its potential role in wax biosynthesis (1995), J. Biol. Chem., 270, 16962-16969.
Organisms: Allium ampeloprasum, Brassica rapa subsp. oleifera
Natural substrates and products: stearoyl-[acyl-carrier protein] + H2O -> ? (synthesis of fatty acids for wax biosynthesis) [Allium ampeloprasum]
Substrates and products: stearoyl-[acyl-carrier protein] + H2O -> stearic acid + acyl-carrier protein (highly specific for, leaf epidermis enzyme) [Allium ampeloprasum]
Specific activity: 0.144 µmol/min/mg (enzyme from leaf epidermis) [Allium ampeloprasum]
Source tissue: leaf epidermis (stearoyl-ACP thioestersae is predominantly expressed in epidermis) [Allium ampeloprasum]
Subunits: dimer (2 * 40000, enzyme from leaf epidermis, SDS-PAGE) [Allium ampeloprasum]
Molecular weight: 40000 Da (2 * 40000, enzyme from leaf epidermis, SDS-PAGE) [Allium ampeloprasum]; 84000 Da (enzyme from leaf epidermis, gel filtration) [Allium ampeloprasum]
pH optimum: 8.5 (enzyme from leaf epidermis) [Allium ampeloprasum]
Purification: from leaf epidermis [Allium ampeloprasum]

Yuan, L.; Nelson, B.A.; Caryl, G. The catalytic cysteine and histidine in the plant acyl-acyl carrier protein thioesterases (1996), J. Biol. Chem., 271, 3417-3419.
Organisms: Arabidopsis thaliana, Brassica napus, Carthamus tinctorius, Umbellularia californica
Protein: bay, UcFatB1 [Umbellularia californica]
Substrates and products: lauroyl-[acyl-carrier protein] + H2O -> lauric acid + acyl-carrier protein [Umbellularia californica]
Inhibitors (-): 5,5'-dithiobis(2-nitrobenzoate) [Umbellularia californica]; diethyldicarbonate [Umbellularia californica]; iodoacetamide [Umbellularia californica]; no inhibition by phenylmethylsulfonylfluoride [Umbellularia californica]
Variants: C320A (no activity) [Umbellularia californica]; C320S (slightly reduced activity) [Umbellularia californica]; H140A (reduced activity) [Umbellularia californica]; H140R (reduced activity) [Umbellularia californica]; H285A (no activity) [Umbellularia californica]; H285R (reduced activity) [Umbellularia californica]; H345A (reduced activity) [Umbellularia californica]; H345R (reduced activity) [Umbellularia californica]
Cloning: expression of UcFatB1 and mutants in Escherichia coli [Umbellularia californica]
Purification: Uc FatB1 and mutants [Umbellularia californica]

Jones, A.; Davies, H.M.; Voelker, T.A. Palmitoyl-acyl carrier protein (ACP) thioesterase and the evolutionary origin of plant acyl-ACP thioesterases (1995), Plant Cell, 7, 359-371.
Organisms: Arabidopsis thaliana, Brassica napus, Brassica rapa, Carthamus tinctorius, Coriandrum sativum, Coriandrum sativum Cs FatA1, Cuphea hookeriana, Cuphea lanceolata, Glycine max, Ulmus americana, Umbellularia californica
Protein: At FatA1 and At FatB1 [Arabidopsis thaliana]; Bn FatA1 [Brassica napus]; Br FatA1 [Brassica rapa]; safflower, Ct FatA1 and Ct FatA2 [Carthamus tinctorius]; Cs FatA1 [Coriandrum sativum, Coriandrum sativum Cs FatA1]; Ch FatA1 and Ch FatB1 and Ch FatB2 [Cuphea hookeriana]; Cl FatB1 [Cuphea lanceolata]; Gm FatA1 and Gm FatA2 [Glycine max]; Um FatB1 [Ulmus americana]; Uc FatB1 and Uc FatB2 [Umbellularia californica]
Substrates and products: Fat A thioesterases are specific for unsaturated substrates e.d. 18:1-ACP, FatB thioesterases form two groups are either specific for saturated acyl chain of C-8 to C-14, i.e. medium-chain length, or specific for C-14 to C-18 acyl chain length [Cuphea hookeriana]
Localisation: chloroplast [Cuphea hookeriana]
Source tissue: seed [Cuphea hookeriana, Cuphea lanceolata]

Voelker, T.A.; Davies, H.M. Alteration of the specificity and regulation of fatty acid synthesis of Escherichia coli by expression of a plant medium-chain acyl-acyl carrier protein thioesterase (1994), J. Bacteriol., 176, 7320-7327.
Organisms: Umbellularia californica
Substrates and products: dodecenoyl-[acyl-carrier protein] + H2O -> dodecenoic acid + acyl-carrier protein; lauroyl-[acyl-carrier protein] + H2O -> lauric acid + acyl-carrier protein
Cloning: expression of medium-chain acyl-acyl carrier protein thioesterase in Escherichia coli

D๖rmann, P.; Kridl, J.C.; Ohlrogge, J.B. Cloning and expression in Escherichia coli of a cDNA coding for the oleoyl-acyl carrier protein thioesterase from coriander (Coriandrum sativum L.) (1994), Biochim. Biophys. Acta, 1212, 134-136.
Organisms: Coriandrum sativum
Substrates and products: oleoyl-[acyl-carrier protein] + H2O -> oleic acid + acyl-carrier protein
Post-translational modification: proteolytic modification (the 40 kDa protein is cleaved to a 34 kDa protein within 3 h. This degradation does not change activity, it is unknown whether this degradation is of physiological significance)
Cloning: expression in Escherichia coli

Dörmann, P.; Spener, F.; Ohlrogge, J.B. Characterization of two acyl-acyl carrier protein thioesterases from developing cuphes seeds specific for medium-chain- and oleoyl-acyl carrier protein (1993), Planta, 189, 425-432.
Organisms: Cuphea lanceolata, Cuphea wrightii
Substrates and products: decanoyl-[acyl-carrier protein] + H2O -> decanoic acid + acyl-carrier protein [Cuphea lanceolata]; lauroyl-[acyl-carrier protein] + H2O -> lauric acid + acyl-carrier protein (activity of the medium-chain acyl-ACP thioesterase) [Cuphea lanceolata, Cuphea wrightii]; myristoyl-[acyl-carrier protein] + H2O -> myristic acid + acyl-carrier protein (activity of the medium-chain acyl-ACP thioesterase) [Cuphea lanceolata, Cuphea wrightii]; octanoyl-[acyl-carrier protein] + H2O -> [acyl-carrier protein] + octanoate [Cuphea lanceolata]; oleoyl-[acyl-carrier protein] + H2O -> oleic acid + acyl-carrier protein (activity of the oleoyl-ACP thioesterase) [Cuphea lanceolata, Cuphea wrightii]; palmitoyl-[acyl-carrier protein] + H2O -> [acyl-carrier protein] + palmitate [Cuphea lanceolata]; stearoyl-[acyl-carrier protein] + H2O -> [acyl-carrier protein] + stearate [Cuphea lanceolata]
Inhibitors (-): (NH4)2SO4 [Cuphea lanceolata, Cuphea wrightii]; NaCl [Cuphea lanceolata, Cuphea wrightii]
KM: 0.0013 mM for oleoyl-[acyl-carrier protein] (oleoyl-ACP thioesterase) [Cuphea lanceolata]; 0.0024 mM for octanoyl-[acyl-carrier protein] (oleoyl-ACP thioesterase) [Cuphea lanceolata]; 0.0025 mM for stearoyl-[acyl-carrier protein] (medium-chain acyl-ACP thioesterase) [Cuphea lanceolata]; 0.0028 mM for myristoyl-[acyl-carrier protein] (medium-chain acyl-ACP thioesterase) [Cuphea lanceolata]; 0.0031 mM for decanoyl-[acyl-carrier protein] (medium-chain acyl-ACP thioesterase) [Cuphea lanceolata]; 0.004 mM for decanoyl-[acyl-carrier protein] (oleoyl-ACP thioesterase) [Cuphea lanceolata]; 0.0041 mM for palmitoyl-[acyl-carrier protein] (oleoyl-ACP thioesterase) [Cuphea lanceolata]; 0.0043 mM for palmitoyl-[acyl-carrier protein] (medium-chain acyl-ACP thioesterase) [Cuphea lanceolata]; 0.0049 mM for dodecanoyl-[acyl-carrier protein] (medium-chain acyl-ACP thioesterase) [Cuphea lanceolata]; 0.0059 mM for myristoyl-[acyl-carrier protein] (oleoyl-ACP thioesterase) [Cuphea lanceolata]; 0.0068 mM for stearoyl-[acyl-carrier protein] (oleoyl-ACP thioesterase) [Cuphea lanceolata]; 0.0074 mM for oleoyl-[acyl-carrier protein] (medium-chain acyl-ACP thioesterase) [Cuphea lanceolata]; 0.0146 mM for lauroyl-[acyl-carrier protein] (oleoyl-ACP thioesterase) [Cuphea lanceolata]; 0.029 mM for octanoyl-[acyl-carrier protein] (medium-chain acyl-ACP thioesterase) [Cuphea lanceolata]
Specific activity: 0.0018 µmol/min/mg [Cuphea lanceolata]
Source tissue: seed [Cuphea lanceolata, Cuphea wrightii]
Molecular weight: 28000 Da (medium-chain acyl-ACP thioesterase, gel filtration) [Cuphea lanceolata]; 53000 Da (oleoyl-ACP thioesterase, gel filtration) [Cuphea lanceolata]
pH optimum: 6-9 (medium-chain acyl-ACP thioesterase) [Cuphea lanceolata]; 9.3 (oleoyl-ACP thioesterase) [Cuphea lanceolata]
pH range: 4.8-9 (medium-chain acyl-ACP thioesterase) [Cuphea lanceolata]
Purification: two thioesterase activities: medium-chain acyl-ACP thioesterase and oleoyl-ACP thioesterase [Cuphea lanceolata, Cuphea wrightii]

Loader, N.M.; Woolner, E.M.; Hellyer, A.; Slabas, A.R.; Safford, R. Isolation and characterization of two Brassica napus embryo acyl-ACP thioesterase cDNA clones (1993), Plant Mol. Biol., 23, 769-778.
Organisms: Brassica napus
Molecular weight: 41960 Da (precusor form, encoded by the pNL2 gene, calculation from sequence of cDNA); 41980 Da (precusor form, encoded by the pNL3 gene, calculation from sequence of cDNA)

Knutzon, D.; Bleibaum, J.L.; Nelson, J.; Kridl, J.C.; Thompson, G.A. Isolation and characterization of two safflower oleoyl-acyl carrier protein thioesterase cDNA clones (1992), Plant Physiol., 100, 1751-1758.
Organisms: Carthamus tinctorius
Substrates and products: oleoyl-[acyl-carrier protein] + H2O -> oleic acid + acyl-carrier protein (activity of the clones pCGN3270 and pCGN3271 expressed in E. coli); palmitoyl-[acyl-carrier protein] + H2O -> palmitic acid + acyl-carrier protein (activity of the clone pCGN3271 expressed in E. coli); stearoyl-[acyl-carrier protein] + H2O -> stearic acid + acyl-carrier protein (activity of the clone pCGN3271 expressed in E. coli)
Molecular weight: 37250 Da (calculation from sequence of cDNA)
Cloning: expression in Escherichia coli

Imai, H.; Nishida, I.M.; Maurata, N. Acyl-(acyl-carrier protein) hydrolase from squash cotyledons specific to long-chain fatty acids: purification and characterization (1992), Plant Mol. Biol., 20, 199-206.
Organisms: Cucurbita moschata
Protein: isozymes AH1, AH2, AH3
Substrates and products: oleoyl-[acyl-carrier protein] + H2O -> oleic acid + acyl-carrier protein; palmitoyl-[acyl-carrier protein] + H2O -> palmitic acid + acyl-carrier protein (10% of the activity with oleoyl-[acyl-carrier-protein]); stearoyl-[acyl-carrier protein] + H2O -> stearic acid + acyl-carrier protein (10% of the activity with oleoyl-[acyl-carrier-protein])
Specific activity: 11 µmol/min/mg (isozyme AH1)
Source tissue: cotyledon
Subunits: dimer (2 * 35000, SDS-PAGE)
Molecular weight: 35000 Da (2 * 35000, SDS-PAGE); 51000 Da (isozymes AH1, AH2, TSKgel G3000SW gel filtration); 57000 Da (isozyme AH3, TSKgel G3000SW gel filtration); 59000 Da (isozyme AH1, gel filtration)
pH optimum: 9.8 (isozymes AH1, AH2)
Purification: isozyme AH1

D๖rmann, P.; Voelker, R.A.; Ohlrogge, J.B. Cloning and expression in Escherichia coli of a novel thioesterase from Arabidopsis thaliana specific for long-chain acyl-acyl carrier proteins (1995), Arch. Biochem. Biophys., 316, 612-618.
Organisms: Arabidopsis thaliana
Substrates and products: myristoyl-[acyl-carrier protein] + H2O -> myristic acid + acyl-carrier protein (activity of the TE 3-2 clone expressed in E. coli); oleoyl-[acyl-carrier protein] + H2O -> oleic acid + acyl-carrier protein (activity of the TE 3-2 clone expressed in E. coli); palmitoyl-[acyl-carrier protein] + H2O -> palmitic acid + acyl-carrier protein (activity of the TE 3-2 clone expressed in E. coli); stearoyl-[acyl-carrier protein] + H2O -> stearic acid + acyl-carrier protein (activity of the TE 3-2 clone expressed in E. coli)

Rehm, B.H.; Steinbuchel, A. Heterologous expression of the acyl-acyl carrier protein thioesterase gene from the plant Umbellularia californica mediates polyhydroxyalkanoate biosynthesis in recombinant Escherichia coli (2001), Appl. Microbiol. Biotechnol., 55, 205-209.
Organisms: Umbellularia californica
Natural substrates and products: the recombinant enzyme mediates polyhydroxyalkanoate biosynthesis to expressing Escherichia coli, biosynthesis pathway overview; oleoyl-[acyl-carrier protein] + H2O -> oleic acid + acyl-carrier protein
Substrates and products: lauroyl-CoA + H2O -> lauric acid + CoA; lauroyl-[acyl-carrier protein] + H2O -> lauric acid + acyl-carrier protein
Specific activity: 15 µmol/min/mg (recombinant enzyme in Escherichia coli, substrate lauroyl-CoA); 1500 µmol/min/mg (recombinant enzyme in Escherichia coli, substrate lauroyl-[acyl-carrier-protein])
pH optimum: 8 (assay at)
Temperature optimum: 30 °C (assay at)
Cloning: functional expression in Escherichia coli, diverse recombinant mutant strains
Names used: 12:0-ACP thioesterase; 12:0-acyl-carrier protein thioesterase; 14:0-ACP thioesterase; 14:0-acyl-carrier protein thioesterase; 16:0-ACP thioesterase; 16:0-acyl-carrier protein thioesterase; 18:0-ACP thioesterase; 18:0-acyl-carrier protein thioesterase; acyl-ACP thioesterase; acyl-ACP-hydrolase; acyl-acyl carrier protein hydrolase; acyl-acyl carrier protein thioesterase; acyl-[acyl-carrier-protein] hydrolase; AH; BTE; C12:0 ACP TE; C18:1-ACP thioesterase; Deubiquitinating enzyme 14; hydrolase, oleoyl-[acyl carrier protein]; oleoyl-ACP thioesterase; oleoyl-acyl carrier protein thioesterase; OTE; PATE; STE; Ubiquitin thiolesterase 14; Ubiquitin-specific processing protease 14

Salas, J.J.; Ohlrogge, J.B. Characterization of substrate specificity of plant FatA and FatB acyl-ACP thioesterases (2002), Arch. Biochem. Biophys., 403, 25-34.
Organisms: Arabidopsis thaliana, Coriandrum sativum, Spinacia oleracea
Protein: isozyme FatA and FatB [Arabidopsis thaliana]; isozyme FatA [Coriandrum sativum]
Natural substrates and products: oleoyl-[acyl-carrier protein] + H2O -> oleic acid + acyl-carrier protein [Spinacia oleracea, Arabidopsis thaliana, Coriandrum sativum]
Substrates and products: substrate specificities of isozymes and chimeric mutants, kcat is strongly influenced by substrate chain length and double bonds [Coriandrum sativum]; the substrate specificity determinants are located at the N-terminus of the isozymes, kcat is strongly influenced by substrate chain length and double bonds [Arabidopsis thaliana]; myristoleoyl-[acyl-carrier protein] + H2O -> myristoleic acid + acyl-carrier protein [Coriandrum sativum]; myristoleoyl-[acyl-carrier protein] + H2O -> myristoleic acid + acyl-carrier protein (low activity) [Arabidopsis thaliana]; myristoyl-[acyl-carrier protein] + H2O -> myristic acid + acyl-carrier protein (low activity) [Arabidopsis thaliana]; oleoyl-[acyl-carrier protein] + H2O -> oleic acid + acyl-carrier protein (preferred substrate of recombinant chimeric mutant FatAB) [Arabidopsis thaliana]; palmitoleoyl-[acyl-carrier protein] + H2O -> palmitoleic acid + acyl-carrier protein [Arabidopsis thaliana, Coriandrum sativum]; palmitoyl-[acyl-carrier protein] + H2O -> palmitic acid + acyl-carrier protein [Coriandrum sativum]; palmitoyl-[acyl-carrier protein] + H2O -> palmitic acid + acyl-carrier protein (preferred substrate of recombinant chimeric mutant FatBA, isozyme FatB prefers [acyl-carrier-protein]-substrate of spinach before the Escherichia coli derived) [Arabidopsis thaliana]; stearoyl-[acyl-carrier protein] + H2O -> stearic acid + acyl-carrier protein [Arabidopsis thaliana]
KM: Km is slightly influenced by substrate chain length and double bonds [Arabidopsis thaliana, Coriandrum sativum]; 0.0014 mM for oleoyl-[acyl-carrier protein] (pH 8.0, 22°C) [Spinacia oleracea]; 0.0026 mM for oleoyl-[acyl-carrier protein] (isozyme FatB, pH 8.0, 22°C) [Arabidopsis thaliana]; 0.0026 mM for palmitoleoyl-[acyl-carrier protein] (isozyme FatB, pH 8.0, 22°C) [Arabidopsis thaliana]; 0.0029 mM for myristoleoyl-[acyl-carrier protein] (isozyme FatB, pH 8.0, 22°C) [Arabidopsis thaliana]; 0.003 mM for stearoyl-[acyl-carrier protein] (isozyme FatB, pH 8.0, 22°C) [Arabidopsis thaliana]; 0.0031 mM for oleoyl-[acyl-carrier protein] (isozyme FatA, pH 8.0, 22°C) [Arabidopsis thaliana]; 0.0038 mM for palmitoyl-[acyl-carrier protein] (isozyme FatB, pH 8.0, 22°C) [Arabidopsis thaliana]; 0.004 mM for myristoyl-[acyl-carrier protein] (isozyme FatB, pH 8.0, 22°C) [Arabidopsis thaliana]; 0.0049 mM for palmitoyl-[acyl-carrier protein] (isozyme FatA, pH 8.0, 22°C) [Arabidopsis thaliana]; 0.0049 mM for palmitoleoyl-[acyl-carrier protein] (isozyme FatA, pH 8.0, 22°C) [Arabidopsis thaliana]; 0.005 mM for stearoyl-[acyl-carrier protein] (isozyme FatA, pH 8.0, 22°C) [Arabidopsis thaliana]; 0.0089 mM for myristoyl-[acyl-carrier protein] (isozyme FatA, pH 8.0, 22°C) [Arabidopsis thaliana]; 0.0139 mM for myristoleoyl-[acyl-carrier protein] (isozyme FatA, pH 8.0, 22°C) [Arabidopsis thaliana]
kcat: recombinant chimeric mutants FatAB and FatBA [Arabidopsis thaliana]; 0.004 s-1 for myristoleoyl-[acyl-carrier protein] (isozyme FatA, pH 8.0, 22°C) [Arabidopsis thaliana]; 0.008 s-1 for myristoyl-[acyl-carrier protein] (isozyme FatA, pH 8.0, 22°C) [Arabidopsis thaliana]; 0.02 s-1 for myristoyl-[acyl-carrier protein] (isozyme FatB, pH 8.0, 22°C) [Arabidopsis thaliana]; 0.04 s-1 for palmitoyl-[acyl-carrier protein] (isozyme FatA, pH 8.0, 22°C) [Arabidopsis thaliana]; 0.12 s-1 for palmitoleoyl-[acyl-carrier protein] (isozyme FatA, pH 8.0, 22°C) [Arabidopsis thaliana]; 0.15 s-1 for stearoyl-[acyl-carrier protein] (isozyme FatA, pH 8.0, 22°C) [Arabidopsis thaliana]; 0.22 s-1 for myristoleoyl-[acyl-carrier protein] (isozyme FatB, pH 8.0, 22°C) [Arabidopsis thaliana]; 0.74 s-1 for palmitoleoyl-[acyl-carrier protein] (isozyme FatB, pH 8.0, 22°C) [Arabidopsis thaliana]; 0.91 s-1 for stearoyl-[acyl-carrier protein] (isozyme FatB, pH 8.0, 22°C) [Arabidopsis thaliana]; 1.23 s-1 for oleoyl-[acyl-carrier protein] (isozyme FatB, pH 8.0, 22°C) [Arabidopsis thaliana]; 1.94 s-1 for oleoyl-[acyl-carrier protein] (isozyme FatA, pH 8.0, 22°C) [Arabidopsis thaliana]; 2.4 s-1 for palmitoyl-[acyl-carrier protein] (isozyme FatB, pH 8.0, 22°C) [Arabidopsis thaliana]; 2.94 s-1 for oleoyl-[acyl-carrier protein] (isozyme FatA, pH 8.0, 22°C) [Arabidopsis thaliana]; 6.08 s-1 for stearoyl-[acyl-carrier protein] (isozyme FatB, pH 8.0, 22°C) [Arabidopsis thaliana]; 6.08 s-1 for oleoyl-[acyl-carrier protein] (isozyme FatB, pH 8.0, 22°C) [Arabidopsis thaliana]; 6.08 s-1 for palmitoleoyl-[acyl-carrier protein] (isozyme FatB, pH 8.0, 22°C) [Arabidopsis thaliana]
Localisation: plastid stroma (soluble) [Spinacia oleracea]; plastid stroma (nuclear gene encoded, targeted to the plastids, soluble) [Arabidopsis thaliana]
Source tissue: leaf [Spinacia oleracea]
pH optimum: 8 (assay at) [Spinacia oleracea, Coriandrum sativum]
Temperature optimum: 22 °C (room temperature, assay at) [Spinacia oleracea, Coriandrum sativum]
Cloning: overexpression of wild-type isozymes and chimeric mutants in Escherichia coli Bl21(DE3), the chimeric mutants are constructed by combination of the N-terminus of FatA with the C-terminus of FatB resulting in FatAB, or vice versa resulting in FatBA [Coriandrum sativum]
Purification: partial purification [Spinacia oleracea]; partial purification of the isozymes and the recombinant chimeric mutants [Coriandrum sativum]
Names used: 12:0-ACP thioesterase [Spinacia oleracea, Arabidopsis thaliana, Coriandrum sativum]; 12:0-acyl-carrier protein thioesterase [Spinacia oleracea, Arabidopsis thaliana, Coriandrum sativum]; 14:0-ACP thioesterase [Spinacia oleracea, Arabidopsis thaliana, Coriandrum sativum]; 14:0-acyl-carrier protein thioesterase [Spinacia oleracea, Arabidopsis thaliana, Coriandrum sativum]; 16:0-ACP thioesterase [Spinacia oleracea, Arabidopsis thaliana, Coriandrum sativum]; 16:0-acyl-carrier protein thioesterase [Spinacia oleracea, Arabidopsis thaliana, Coriandrum sativum]; 18:0-ACP thioesterase [Spinacia oleracea, Arabidopsis thaliana, Coriandrum sativum]; 18:0-acyl-carrier protein thioesterase [Spinacia oleracea, Arabidopsis thaliana, Coriandrum sativum]; acyl-ACP thioesterase [Spinacia oleracea, Arabidopsis thaliana, Coriandrum sativum]; acyl-ACP-hydrolase [Spinacia oleracea, Arabidopsis thaliana, Coriandrum sativum]; acyl-acyl carrier protein hydrolase [Spinacia oleracea, Arabidopsis thaliana, Coriandrum sativum]; acyl-acyl carrier protein thioesterase [Spinacia oleracea, Arabidopsis thaliana, Coriandrum sativum]; acyl-[acyl-carrier-protein] hydrolase [Spinacia oleracea, Arabidopsis thaliana, Coriandrum sativum]; AH [Spinacia oleracea, Arabidopsis thaliana, Coriandrum sativum]; BTE [Spinacia oleracea, Arabidopsis thaliana, Coriandrum sativum]; C12:0 ACP TE [Spinacia oleracea, Arabidopsis thaliana, Coriandrum sativum]; C18:1-ACP thioesterase [Spinacia oleracea, Arabidopsis thaliana, Coriandrum sativum]; Deubiquitinating enzyme 14 [Spinacia oleracea, Arabidopsis thaliana, Coriandrum sativum]; hydrolase, oleoyl-[acyl carrier protein] [Spinacia oleracea, Arabidopsis thaliana, Coriandrum sativum]; oleoyl-ACP thioesterase [Spinacia oleracea, Arabidopsis thaliana, Coriandrum sativum]; oleoyl-acyl carrier protein thioesterase [Spinacia oleracea, Arabidopsis thaliana, Coriandrum sativum]; OTE [Spinacia oleracea, Arabidopsis thaliana, Coriandrum sativum]; PATE [Spinacia oleracea, Arabidopsis thaliana, Coriandrum sativum]; STE [Spinacia oleracea, Arabidopsis thaliana, Coriandrum sativum]; Ubiquitin thiolesterase 14 [Spinacia oleracea, Arabidopsis thaliana, Coriandrum sativum]; Ubiquitin-specific processing protease 14 [Spinacia oleracea, Arabidopsis thaliana, Coriandrum sativum]

Othman, A.; Lazarus, C.; Fraser, T.; Stobart, K. Cloning of a palmitoyl-acyl carrier protein thioesterase from oil palm (2000), Biochem. Soc. Trans., 28, 619-622.
Organisms: Elaeis sp.
Protein: oil palm
Natural substrates and products: oleoyl-[acyl-carrier protein] + H2O -> oleic acid + acyl-carrier protein; palmitoyl-[acyl-carrier protein] + H2O -> palmitic acid + acyl-carrier protein (enzyme plays an important role in the control of seed-oil composition, determination of fatty acid chain growth)
Substrates and products: lauroyl-[acyl-carrier protein] + H2O -> lauric acid + acyl-carrier protein (low activity); the recombinant enzyme hydrolyzes medium- and long-chain acyl-CoAs with a 10fold lower activity compared to acyl-[acyl-carrier-protein]s; myristoyl-[acyl-carrier protein] + H2O -> myristic acid + acyl-carrier protein; palmitoyl-[acyl-carrier protein] + H2O -> palmitic acid + acyl-carrier protein (best substrate); stearoyl-[acyl-carrier protein] + H2O -> stearic acid + acyl-carrier protein
Localisation: the gene contains a putative transit peptide sequence
Source tissue: flower; leaf (high level expression); mesocarp (15-18 weeks old tissue, high level expression, 8-12 weeks old tissue, low level expression); no expression in kernel tissues; seedling (germinating, low level expression)
Subunits: x * 66000, recombinant glutathione S-transferase fusion protein, SDS-PAGE
Molecular weight: 66000 Da (x * 66000, recombinant glutathione S-transferase fusion protein, SDS-PAGE)
Cloning: single gene, partial DNA sequence determination and DNA sequence analysis, expression in Escherichia coli BL21 (DE3) as glutathione S-transferase fusion protein
Names used: 12:0-ACP thioesterase; 12:0-acyl-carrier protein thioesterase; 14:0-ACP thioesterase; 14:0-acyl-carrier protein thioesterase; 16:0-ACP thioesterase; 16:0-acyl-carrier protein thioesterase; 18:0-ACP thioesterase; 18:0-acyl-carrier protein thioesterase; acyl-ACP-hydrolase; acyl-acyl carrier protein hydrolase; acyl-[acyl-carrier-protein] hydrolase; AH; BTE; C12:0 ACP TE; C18:1-ACP thioesterase; Deubiquitinating enzyme 14; hydrolase, oleoyl-[acyl carrier protein]; oleoyl-ACP thioesterase; oleoyl-acyl carrier protein thioesterase; OTE; palmitoyl-acyl carrier protein thioesterase; PATE; STE; Ubiquitin thiolesterase 14; Ubiquitin-specific processing protease 14

Edlin, D.A.; Kille, P.; Wilkinson, M.D.; Jones, H.D.; Harwood, J.L. Morphological and metabolic changes in transgenic wheat with altered glycerol-3-phosphate acyltransferase or acyl-acyl carrier protein (ACP) thioesterase activities (2000), Biochem. Soc. Trans., 28, 682-683.
Organisms: Arabidopsis thaliana
Natural substrates and products: oleoyl-[acyl-carrier protein] + H2O -> oleic acid + acyl-carrier protein
Variants: metabolic and morphological effects of transgenic expression of the enzyme together with the glycerol-3-phosphate acyltransferase from Pisum sativum in wheat plants
Cloning: overexpression in transgenic wheat
Names used: 12:0-ACP thioesterase; 12:0-acyl-carrier protein thioesterase; 14:0-ACP thioesterase; 14:0-acyl-carrier protein thioesterase; 16:0-ACP thioesterase; 16:0-acyl-carrier protein thioesterase; 18:0-ACP thioesterase; 18:0-acyl-carrier protein thioesterase; acyl-ACP-hydrolase; acyl-ACP-thioesterase; acyl-acyl carrier protein hydrolase; acyl-acyl carrier protein thioesterase; acyl-[acyl-carrier-protein] hydrolase; AH; BTE; C12:0 ACP TE; C18:1-ACP thioesterase; Deubiquitinating enzyme 14; hydrolase, oleoyl-[acyl carrier protein]; oleoyl-ACP thioesterase; oleoyl-acyl carrier protein thioesterase; OTE; PATE; STE; Ubiquitin thiolesterase 14; Ubiquitin-specific processing protease 14

Mandal, M.N.; Santha, I.M.; Lodha, M.L.; Mehta, S.L. Cloning of acyl-acyl carrier protein (ACP) thioesterase gene from Brassica juncea (2000), Biochem. Soc. Trans., 28, 967-969.
Organisms: Brassica juncea
Protein: fatA (Q9FT16) (cv. Pusa Bold)
Natural substrates and products: enzyme is the chain-length-determining enzyme in de novo biosynthesis of plant fatty acids; oleoyl-[acyl-carrier protein] + H2O -> oleic acid + acyl-carrier protein
Source tissue: no detectable mRNA in root, leaf, and hypocotyl; seedling (15-60 days after flowering)
Cloning: DNA sequence determination and analysis
Names used: 12:0-ACP thioesterase; 12:0-acyl-carrier protein thioesterase; 14:0-ACP thioesterase; 14:0-acyl-carrier protein thioesterase; 16:0-ACP thioesterase; 16:0-acyl-carrier protein thioesterase; 18:0-ACP thioesterase; 18:0-acyl-carrier protein thioesterase; acyl-ACP thioesterase; acyl-ACP-hydrolase; acyl-acyl carrier protein hydrolase; acyl-acyl carrier protein thioesterase; acyl-[acyl-carrier-protein] hydrolase; AH; BTE; C12:0 ACP TE; C18:1-ACP thioesterase; Deubiquitinating enzyme 14; hydrolase, oleoyl-[acyl carrier protein]; oleoyl-ACP thioesterase; oleoyl-acyl carrier protein thioesterase; OTE; PATE; STE; Ubiquitin thiolesterase 14; Ubiquitin-specific processing protease 14

Doermann, P.; Voelker, T.A.; Ohlrogge, J.B. Accumulation of palmitate in Arabidopsis mediated by the acyl-acyl carrier protein thioesterase FATB1 (2000), Plant Physiol., 123, 637-643.
Organisms: Arabidopsis thaliana, Brassica napus
Protein: ecotype Col-2 [Arabidopsis thaliana]; cv. Quantum [Brassica napus]
Natural substrates and products: oleoyl-[acyl-carrier protein] + H2O -> oleic acid + acyl-carrier protein [Arabidopsis thaliana]; oleoyl-[acyl-carrier protein] + H2O -> oleic acid + acyl-carrier protein (role in fatty acid biosynthesis) [Brassica napus]; palmitoyl-[acyl-carrier protein] + H2O -> palmitate + acyl-carrier protein (best substrate) [Brassica napus]; palmitoyl-[acyl-carrier protein] + H2O -> palmitate + acyl-carrier protein (best substrate, role in fatty acid biosynthesis in flowers and seeds, overview about the fatty acid composition of the plants) [Arabidopsis thaliana]
Substrates and products: oleoyl-[acyl-carrier protein] + H2O -> oleic acid + acyl-carrier protein (substrates are long chain acyl-acyl carrier proteins) [Brassica napus]; oleoyl-[acyl-carrier protein] + H2O -> oleate + acyl-carrier protein (substrates are long chain acyl-acyl carrier proteins) [Arabidopsis thaliana]; palmitoyl-[acyl-carrier protein] + H2O -> palmitate + acyl-carrier protein (best substrate) [Arabidopsis thaliana]
Source tissue: flower (high expression rate) [Arabidopsis thaliana, Brassica napus]; leaf (lower expression rate) [Arabidopsis thaliana, Brassica napus]; tissue-specific expression pattern [Arabidopsis thaliana]; seed [Arabidopsis thaliana]
Cloning: overexpression in seeds of Arabidopsis thaliana under control of a seed-specific promotor via Agrobacterium tumefaciens infection resulting in accumulation of high amounts of palmitate, anti-sense expression of the cDNA in seeds under control of the S35 promotor from cauliflower mosaic virus leading to reduced enzyme activity in flowers and seeds but not in leaves, tissue-specific expression pattern [Arabidopsis thaliana]
Names used: 12:0-ACP thioesterase [Arabidopsis thaliana, Brassica napus]; 12:0-acyl-carrier protein thioesterase [Arabidopsis thaliana, Brassica napus]; 14:0-ACP thioesterase [Arabidopsis thaliana, Brassica napus]; 14:0-acyl-carrier protein thioesterase [Arabidopsis thaliana, Brassica napus]; 16:0-ACP thioesterase [Arabidopsis thaliana, Brassica napus]; 16:0-acyl-carrier protein thioesterase [Arabidopsis thaliana, Brassica napus]; 18:0-ACP thioesterase [Arabidopsis thaliana, Brassica napus]; 18:0-acyl-carrier protein thioesterase [Arabidopsis thaliana, Brassica napus]; acyl-ACP-hydrolase [Arabidopsis thaliana, Brassica napus]; acyl-acyl carrier protein hydrolase [Arabidopsis thaliana, Brassica napus]; acyl-acyl carrier protein thioesterase B1 [Arabidopsis thaliana, Brassica napus]; acyl-[acyl-carrier-protein] hydrolase [Arabidopsis thaliana, Brassica napus]; AH [Arabidopsis thaliana, Brassica napus]; BTE [Arabidopsis thaliana, Brassica napus]; C12:0 ACP TE [Arabidopsis thaliana, Brassica napus]; C18:1-ACP thioesterase [Arabidopsis thaliana, Brassica napus]; Deubiquitinating enzyme 14 [Arabidopsis thaliana, Brassica napus]; FATB1 [Arabidopsis thaliana, Brassica napus]; hydrolase, oleoyl-[acyl carrier protein] [Arabidopsis thaliana, Brassica napus]; oleoyl-ACP thioesterase [Arabidopsis thaliana, Brassica napus]; oleoyl-acyl carrier protein thioesterase [Arabidopsis thaliana, Brassica napus]; OTE [Arabidopsis thaliana, Brassica napus]; PATE [Arabidopsis thaliana, Brassica napus]; STE [Arabidopsis thaliana, Brassica napus]; Ubiquitin thiolesterase 14 [Arabidopsis thaliana, Brassica napus]; Ubiquitin-specific processing protease 14 [Arabidopsis thaliana, Brassica napus]